LAMTOR2: pathway-derived functional interactions
Reactome functional interaction network. Organism: Homo sapiens.

- LAMTOR2 acts on [activation] FKBP1A.
- LAMTOR2 inhibits (-) [inhibition, same complex, same reaction, shared input] AKT1S1.
- LAMTOR2 inhibits (-) [inhibition, same complex, shared input] YWHAB.
- LAMTOR2 is acted on by [activation] CASTOR1, CASTOR2, FLCN, FNIP1, FNIP2, SAMTOR, SESN1, SESN2, TSC1, TSC2.
- LAMTOR2 is acted on by [catalysis] AKT1, PRKAA1, PRKAA2, PRKAB1, PRKAB2, PRKAG1, PRKAG2, PRKAG3.
- LAMTOR2 is functionally linked, without direction, to [activation, catalysis, inhibition] EIF4E, EIF4EBP1, RPS6KB1.
- LAMTOR2 is functionally linked, without direction, to [activation, inhibition] DEPDC5, ITFG2, KICS2, KPTN, MIOS, NPRL2, NPRL3, SEC13, SEH1L, SZT2, WDR24, WDR59.
- LAMTOR2 is functionally linked, without direction, to [catalysis, inhibition] MAF1.
- LAMTOR2 is functionally linked, without direction, to [same complex, same reaction, shared input] LAMTOR1, LAMTOR3, LAMTOR4, LAMTOR5, MLST8, MTOR, RHEB, RPTOR, RRAGA, RRAGB, RRAGC, RRAGD, SLC38A9.
- LAMTOR2 is functionally linked, without direction, to [same complex, shared input] ATG101, ATG13, BRAF, MAP2K1, MAP2K2, MAPK1, MAPK3, RAF1, RB1CC1, ULK1.
- LAMTOR2 is functionally linked, without direction, to [same complex] ATP6V0B, ATP6V0C, ATP6V0D1, ATP6V0D2, ATP6V0E1, ATP6V0E2, ATP6V1A, ATP6V1B1, ATP6V1B2, ATP6V1C1, ATP6V1C2, ATP6V1D, ATP6V1E1, ATP6V1E2, ATP6V1F, ATP6V1G1, ATP6V1G2, ATP6V1G3, ATP6V1H, TCIRG1, WDR83.
- LAMTOR2 is inhibited by (-) [inhibition] SH3BP4.